IFI6: innate immunity interactions
Curated in InnateDB. Organism: Homo sapiens.

CREBBP interacts with IFI6 (physical association; IFI6 dna). chromatin immunoprecipitation assays, epithelial cell, mammary gland, PMID 17016442; chromatin immunoprecipitation assays, epithelial cell, mammary gland, PMID 15467738
Complex of 3 interactors (physical association; IFI6 dna). chromatin immunoprecipitation assays, fibrosarcoma cell line, PMID 17923090
IFI6 interacts with IRF9 (physical association; IFI6 dna). chromatin immunoprecipitation assays, epithelial cell, mammary gland, PMID 17016442; chromatin immunoprecipitation assays, epithelial cell, adrenocortical carcinoma cell, PMID 16195385
IFI6 interacts with POLR2F (transcriptional regulation; IFI6 dna). chromatin immunoprecipitation assay, lymphocyte, Burkitt lymphoma cell line, PMID 23994473
IRF1 interacts with IFI6 (physical association; IFI6 dna). chromatin immunoprecipitation assays, epithelial cell, mammary gland, PMID 17016442; chromatin immunoprecipitation assays, epithelial cell, mammary gland, PMID 15467738
STAT1 interacts with IFI6 (physical association; IFI6 dna). chromatin immunoprecipitation assays, epithelial cell, mammary gland, PMID 17016442; chromatin immunoprecipitation assays, epithelial cell, mammary gland, PMID 15467738; chromatin immunoprecipitation assays, epithelial cell, adrenocortical carcinoma cell, PMID 16195385
STAT2 interacts with IFI6 (physical association; IFI6 dna). chromatin immunoprecipitation assays, fibrosarcoma cell line, PMID 15668228; chromatin immunoprecipitation assays, epithelial cell, adrenocortical carcinoma cell, PMID 16195385; chromatin immunoprecipitation assays, fibrosarcoma cell line, PMID 12244326